Reaction: tetradecanoyl-CoA + sn-glycerol 3-phosphate = 1-tetradecanoyl-sn-glycerol 3-phosphate + CoA
Mass and charge balanced.
Compounds:
- tetradecanoyl-CoA (MNXM1104283; chebi:57385), C35H58N7O17P3S, charge -4, SMILES CCCCCCCCCCCCCC(=O)SCCNC(=O)CCNC(=O)[C@H](O)C(C)(C)COP(=O)([O-])OP(=O)([O-])OC[C@H]1O[C@@H](N2C=NC3=C2N=CN=C3N)[C@H](O)[C@@H]1OP(=O)([O-])[O-]
- sn-glycerol 3-phosphate (MNXM66; chebi:57597), C3H7O6P, charge -2, SMILES O=P([O-])([O-])OC[C@H](O)CO
- 1-tetradecanoyl-sn-glycerol 3-phosphate (MNXM1371573; chebi:72683), C17H33O7P, charge -2, SMILES CCCCCCCCCCCCCC(=O)OC[C@@H](O)COP(=O)([O-])[O-]
- CoA (MNXM727276; chebi:57287), C21H32N7O16P3S, charge -4, SMILES CC(C)(COP(=O)([O-])OP(=O)([O-])OC[C@H]1O[C@@H](N2C=NC3=C2N=CN=C3N)[C@H](O)[C@@H]1OP(=O)([O-])[O-])[C@@H](O)C(=O)NCCC(=O)NCCS

The same reaction in each source database:
- BiGG: 1-tetradecanoyl-sn-glycerol 3-phosphate + Coenzyme A = Glycerol 3-phosphate + Tetradecanoyl-CoA (n-C14:0CoA)
- Rhea: tetradecanoyl-CoA + sn-glycerol 3-phosphate = 1-tetradecanoyl-sn-glycerol 3-phosphate + CoA
- SABIO-RK: sn-Glycerol 3-phosphate + Myristoyl-CoA = Coenzyme A + 1-Myristoylglycerol 3-phosphate
- ModelSEED: Glycerol-3-phosphate + Myristoyl-CoA = CoA + 1-tetradecanoyl-sn-glycerol 3-phosphate
- VMH: Tetradecanoyl-CoA (n-C14:0CoA) + Glycerol 3-phosphate => Coenzyme A + 1-Tetradecanoyl-Sn-Glycero-3-Phosphate
- VMH: Tetradecanoyl-CoA (n-C14:0CoA) + Glycerol 3-phosphate => Coenzyme A + 1-tetradecanoyl-sn-glycerol 3-phosphate

Names: Glycerol-3-phosphate: acyl-coa acyltransferase C14:0; myristoyl-glycerol-3-phosphate O-acyltransferase; glycerol-3-phosphate 1-O-acyltransferase
EC numbers: 2.3.1.15 (glycerol-3-phosphate 1-O-acyltransferase)
Source identifiers: BiGG G3PAT140_c, Rhea 35731, SABIO-RK 11560, ModelSEED rxn10203, VMH HMR_0488, VMH TDG3PACT
MetaNetX MNXR126823
